Epigallocatechin Gallate Nanodelivery Systems for Cancer Therapy.
Epigallocatechin Gallate Nanodelivery Systems for Cancer Therapy. Andreia Granja, et al. Nutrients. 2016 May;8(5):307. PMC4882719, Figure 2

Cancer-related cell mechanisms modulated by EGCG: (1) Inhibition of DNA hypermethylation by direct blocking of DNA methyltransferase (DNMT); (2) Repression of telomerase activity; (3) Inhibition of angiogenesis by repression of transcription factors Hypoxia-inducible factor 1-α (HIF-1α) and Nuclear factor kappa B (NF-κB); (4) Blocking of cell metastasis by inhibition of Matrix metalloproteinases (MMPs) -2, -9 and -3; (5) Promotion of cancer cell apoptosis by induction of pro-apoptotic proteins BCL-2-associated X protein (BAX) and BCL-2 homologous antagonist killer (BAK) and repression of anti-apoptotic proteins B-cell lymphoma 2 (BCL-2) and B cell lymphoma-extra large (BCL-XL); (6) Induction of tumor suppressor genes p53 and Phosphatase and tensin homolog (PTEN) and inhibition of oncogenes Human epidermal growth factor receptor 2 (HER2) and Epidermal growth factor receptor (EGFR); (7) Inhibition of NF-κB and subsequent events of cell inflammation, proliferation, metastasis and angiogenesis; and (8) Anti-proliferative activity by inhibition of Mitogen-activated protein kinases (MAPK) pathway and Insulin-like growth factor I receptor (IGFIR).

Possible Homo sapiens genes, matched automatically to the figure's text: BAX, EGFR, PTEN
